HH-GLI signaling pathway
Role of GLI Transcription Factors in Pathogenesis and Their Potential as New Therapeutic Targets. Maja Sabol, et al. Int J Mol Sci. 2018 Sep;19(9):2562. PMC6163343, F1

HH-GLI signaling pathway. (A) pathway inactive. (B) pathway active.

Possible Homo sapiens genes, matched automatically to the figure's text: SUFU, GRK2, SMO, EVC2, EVC, PTCH1, BOC, GAS1, GLI2, GPR161, HHIP, BCL2, GLI3
